# GRK
Organism: Homo sapiens
Source: kinase.com, subfamily

Members (5):
1. GRK1, GRK4, GRK5, GRK6, GRK7